MNXR110281: R06476

Reaction: S-adenosyl-L-homocysteine (MNXM1102167) + H(+) (MNXM1) + Avermectin A2a aglycone (MNXM7090) = S-adenosyl-L-methionine (MNXM1363767) + Avermectin B2a aglycone (MNXM5628)
Mass and charge balanced.
Compounds:
- S-adenosyl-L-homocysteine (MNXM1102167; chebi:57856), C14H20N6O5S, charge 0, SMILES NC1=NC=NC2=C1N=CN2[C@@H]1O[C@H](CSCC[C@H]([NH3+])C(=O)[O-])[C@@H](O)[C@H]1O
- H(+) (MNXM1; mnx:PROTON), H, charge 1, SMILES [H+]
- Avermectin A2a aglycone (MNXM7090; chebi:29529), C35H52O9, charge 0, SMILES CCC(C)[C@H]1O[C@@]2(C[C@@H]3C[C@@H](C/C=C(\C)[C@@H](O)[C@@H](C)/C=C/C=C4\CO[C@@H]5[C@H](OC)C(C)=C[C@@H](C(=O)O3)[C@]45O)O2)C[C@H](O)[C@@H]1C
- S-adenosyl-L-methionine (MNXM1363767; chebi:59789), C15H23N6O5S, charge 1, SMILES C[S+](CC[C@H]([NH3+])C(=O)[O-])C[C@H]1O[C@@H](N2C=NC3=C2N=CN=C3N)[C@H](O)[C@@H]1O
- Avermectin B2a aglycone (MNXM5628; chebi:29541), C34H50O9, charge 0, SMILES CCC(C)[C@H]1O[C@@]2(C[C@@H]3C[C@@H](C/C=C(\C)[C@@H](O)[C@@H](C)/C=C/C=C4\CO[C@@H]5[C@H](O)C(C)=C[C@@H](C(=O)O3)[C@]45O)O2)C[C@H](O)[C@@H]1C
EC numbers: 2.1.1.-

The same reaction in each source database:
- KEGG R06476: Avermectin B2a aglycone + S-Adenosyl-L-methionine <=> Avermectin A2a aglycone + S-Adenosyl-L-homocysteine
- ModelSEED rxn04337 (R06476): S-Adenosyl-L-methionine + Avermectin B2a aglycone = S-Adenosyl-homocysteine + H+ + Avermectin A2a aglycone
